dironyl
Macaca mulatta, Comparative Toxicogenomics Database, MeSH C006208

Dironyl binds to protein:
- DRD2 (PMID 11543991)
